Candidate Homo sapiens genes, from OCR of the figure and alias matching: RASGRP2, RAPGEF2, ELK1, EGR1, SRF

Caption: Proposed direct model for dopamine-dependent ERK activation in D1-dopaminoceptive neurons. Cocaine acts by increasing synaptic dopamine leading to ERK activation in NAc, required for locomotor sensitization and CPP. It has previously been proposed that D1 receptor activation affects ERK activity only indirectly, via PKA- and DARPP-32/STEP-mediated inhibition of ERK dephosphorylation (; ), whereas direct ERK activation itself occurs in the D1 MSNs only via NMDAR-dependent glutamatergic signaling (; ) through calcium-sensitive Ras-guanine nucleotide releasing factor (Ras-GRF1) (; ). We propose here a more parsimonious mechanism for ERK-dependent cocaine-induced dopaminergic signaling, in which cAMP elevation by dopamine in D1-MSNs results in parcellation of signaling between ERK and CREB with separate cellular consequences under the control of each pathway. An indirect modulatory role for PKA-dependent ERK phosphatase inhibition after psychomotor stimulant administration (; ), and additional ERK regulation by glutamatergic input to D1 dopaminoceptive neurons in the context of cellular plasticity underlying cocaine addiction (; ; ; ) is not contradicted by this model. We posit that D1 receptor activation, and cAMP elevation, in D1 MSNs likely results in parallel effects on ERK, both directly via NCS-Rapgef2 and indirectly via PKA with the effects of cocaine requiring multiple necessary, but perhaps individually insufficient inputs activated by dopamine, that converge on D1-MSN ERK phosphorylation. These include PKA/DARPP/STEP/PP1 (), PKA/RasGRP2/Rap1 (,), a NMDAR-dependent ras activation (; ), and NCS-Rapgef2/Rap1/B-Raf/MEK.
Paper: Cocaine-Dependent Acquisition of Locomotor Sensitization and Conditioned Place Preference Requires D1 Dopaminergic Signaling through a Cyclic AMP, NCS-Rapgef2, ERK, and Egr-1/Zif268 Pathway. Sunny Zhihong Jiang, et al. J Neurosci. 2021 Jan 27;41(4):711-725. PMC7842751, F9
Pathway figure: Cocaine-Dependent Acquisition of Locomotor Sensitization and Conditioned Place Preference Requires D1 Dopaminergic Signaling through a Cyclic AMP, NCS-Rapgef2, ERK, and Egr-1/Zif268 Pathway
